FYV6 (SGD:S000005077)
GO-CAM causal activity model. Organism: Saccharomyces cerevisiae S288C.

Annotated activities:
- FYV6 has structural molecule activity; part of double-strand break repair via nonhomologous end joining [direct assay, mutant phenotype: PMID 12399380, PMID 35705093]
Other statements:
- FYV6 (located in nucleus) [high throughput direct assay: PMID 14562095]